MNXR192780: reaction in the MetaNetX namespace

Reaction: G13152 + 1,2-Diacyl-sn-glycerol = phosphatidylethanolamine + G13044
Not balanced or not checked.
Compounds:
- G13152 (MNXM1135784; keggG:G13152)
- 1,2-Diacyl-sn-glycerol (MNXM738570; keggC:C00641), C5H6O5*2, charge 0, SMILES [*]C(=O)OCC(CO)OC([*])=O
- phosphatidylethanolamine (MNXM115; chebi:16038), C7H12NO8P*2, charge 0, SMILES [*]C(=O)OCC(COP(=O)(O)OCCN)OC([*])=O
- G13044 (MNXM13348; keggG:G13044)

The same reaction in each source database:
- KEGG R12702: Phosphatidylethanolamine + G13044 <=> 1,2-Diacyl-sn-glycerol + G13152
